YVH1 (SGD:S000001465)
Organism: Saccharomyces cerevisiae S288C
Type: Gene Ontology causal activity model

Annotated activities:
- YVH1 acts in ribosomal large subunit assembly [mutant phenotype: PMID 19114459]
- YVH1 acts in positive regulation of autophagosome assembly (part of cellular response to nitrogen starvation) [mutant phenotype: PMID 26125457]
- YVH1 acts in ascospore wall assembly [mutant phenotype: PMID 10464190]
- YVH1 acts in ribosomal large subunit export from nucleus [genetic interaction: PMID 19797079]
- YVH1 acts in positive regulation of autophagosome assembly (part of autophagy) [mutant phenotype: PMID 26125457]
- YVH1 acts in meiotic cell cycle [mutant phenotype: PMID 8896280]
- YVH1 has preribosome binding; input preribosome, large subunit precursor [direct assay: PMID 19797078]
- YVH1 has protein tyrosine phosphatase activity [direct assay: PMID 1334559]
- YVH1 has protein tyrosine/serine/threonine phosphatase activity [sequence alignment: PMID 1334559]
Other statements:
- YVH1 (located in cytoplasm) [high throughput direct assay: PMID 14562095]
- YVH1 (located in cytoplasmic stress granule) [high throughput direct assay: PMID 26777405]
- YVH1 (located in nucleus) [direct assay: PMID 19797079]